Left side:
- tetracosan-1-ol: CHEBI:77413; formula C24H50O, charge 0; SMILES CCCCCCCCCCCCCCCCCCCCCCCCO
- (9Z)-octadecenoyl-CoA [oleoyl-CoA(4−)]: CHEBI:57387; formula C39H64N7O17P3S, charge -4; SMILES CCCCCCCC/C=C\CCCCCCCC(=O)SCCNC(=O)CCNC(=O)[C@H](O)C(C)(C)COP(=O)([O-])OP(=O)([O-])OC[C@H]1O[C@@H](n2cnc3c(N)ncnc32)[C@H](O)[C@@H]1OP(=O)([O-])[O-]
Right side:
- 1-O-tetracosyl (9Z)-octadecenoate [1-O-tetracosyl oleate]: CHEBI:232008; formula C42H82O2, charge 0; SMILES CCCCCCCC/C=C\CCCCCCCC(=O)OCCCCCCCCCCCCCCCCCCCCCCCC
- CoA [coenzyme A(4−)]: CHEBI:57287; formula C21H32N7O16P3S, charge -4; SMILES CC(C)(COP(=O)([O-])OP(=O)([O-])OC[C@H]1O[C@@H](n2cnc3c(N)ncnc32)[C@H](O)[C@@H]1OP(=O)([O-])[O-])[C@@H](O)C(=O)NCCC(=O)NCCS
Reaction SMILES (left to right): CCCCCCCCCCCCCCCCCCCCCCCCO.CCCCCCCC/C=C\CCCCCCCC(=O)SCCNC(=O)CCNC(=O)[C@H](O)C(C)(C)COP(=O)([O-])OP(=O)([O-])OC[C@H]1O[C@@H](N2C=NC3=C2N=CN=C3N)[C@H](O)[C@@H]1OP(=O)([O-])[O-]>>CCCCCCCC/C=C\CCCCCCCC(=O)OCCCCCCCCCCCCCCCCCCCCCCCC.CC(C)(COP(=O)([O-])OP(=O)([O-])OC[C@H]1O[C@@H](N2C=NC3=C2N=CN=C3N)[C@H](O)[C@@H]1OP(=O)([O-])[O-])[C@@H](O)C(=O)NCCC(=O)NCCS
Status: approved, chemically balanced.

Literature: PMID:35238077

These participants make up RHEA:81791: tetracosan-1-ol + (9Z)-octadecenoyl-CoA = 1-O-tetracosyl (9Z)-octadecenoate + CoA
Specific form of: a very long-chain fatty alcohol + a fatty acyl-CoA = a very-long-chain alcohol wax ester + CoA (RHEA:81823)
